Ortholog: lipopolysaccharide core galacturonosyltransferase RgtB
KEGG ortholog K23085
Symbol: rgtB
EC: 2.4.1.-

Functional classification
* KEGG Orthology (KO) > Brite Hierarchies > Protein families: metabolism > Lipopolysaccharide biosynthesis proteins
* Lipopolysaccharide biosynthesis proteins > Core region

Cross-references
* COG: COG1807
* CAZy: GT83

References
* Kanjilal-Kolar S et al. Expression cloning of three Rhizobium leguminosarum lipopolysaccharide core galacturonosyltransferases. J Biol Chem 281:12865-78 (2006) PMID:16497674
